Reaction: 10 diphosphate + di-trans,deca-cis-tridecaprenyl diphosphate = 10 isopentenyl diphosphate + (2Z,6E)-farnesyl diphosphate
Mass and charge balanced.
Compounds:
- diphosphate (MNXM11; chebi:33019), HO7P2, charge -3, SMILES [H]OP(=O)([O-])OP(=O)([O-])[O-]
- di-trans,deca-cis-tridecaprenyl diphosphate (MNXM147079; chebi:60385), C65H105O7P2, charge -3, SMILES CC(C)=CCC/C(C)=C/CC/C(C)=C/CC/C(C)=C\CC/C(C)=C\CC/C(C)=C\CC/C(C)=C\CC/C(C)=C\CC/C(C)=C\CC/C(C)=C\CC/C(C)=C\CC/C(C)=C\CC/C(C)=C\COP(=O)([O-])OP(=O)([O-])[O-]
- isopentenyl diphosphate (MNXM83; chebi:128769), C5H9O7P2, charge -3, SMILES C=C(C)CCOP(=O)([O-])OP(=O)([O-])[O-]
- (2Z,6E)-farnesyl diphosphate (MNXM868; chebi:162247), C15H25O7P2, charge -3, SMILES CC(C)=CCC/C(C)=C/CC/C(C)=C\COP(=O)([O-])OP(=O)([O-])[O-]

The same reaction in each source database:
- Rhea: (2Z,6E)-farnesyl diphosphate + 10 isopentenyl diphosphate = di-trans,deca-cis-tridecaprenyl diphosphate + 10 diphosphate

Names: trans,polycis-polyprenyl diphosphate synthase [(2Z,6E)-farnesyl diphosphate specific]
EC numbers: 2.5.1.88 (trans,polycis-polyprenyl diphosphate synthase [(2Z,6E)-farnesyl diphosphate specific])
Source identifiers: Rhea 27614
MetaNetX MNXR166512
